benzoylacetone
Homo sapiens, Comparative Toxicogenomics Database, MeSH C035851

Benzoylacetone results in increased expression of mRNA:
- CXCL8 (PMID 21920952)
